Target: RPIA
Organism: Homo sapiens
Identifier: P49247
Protein name: Ribose-5-phosphate isomerase

Regulation collected from pathway and interaction resources:
1. STK16 (Serine/threonine-protein kinase 16) acts on RPIA [HPRD, IntAct, PhosphoPoint, SPIKE; PMID 16189514, 25416956]
2. FOXO1 (Forkhead box protein O1) represses transcription of RPIA [TFactS; PMID 16492665]
3. hsa-miR-373-3p targets the mRNA of RPIA [miRecords; PMID 15685193]
4. Binding partners, no direction known: ATPAF2 [HINT, HuRI, IntAct; PMID 25910212, 25416956, 32296183]; CENPP [HuRI, IntAct; PMID 25416956, 32296183]; FXR2 [HPRD, SPIKE; PMID 16189514, 16713569]; GORASP2 [HuRI, IntAct; PMID 21516116, 25416956, 29892012, 32296183]; LNX1 [HPRD, HuRI, IntAct, SPIKE; PMID 16189514, 29892012, 32296183, 16713569]; NIF3L1 [HPRD, SPIKE; PMID 16189514, 16713569]; NTAQ1 [HPRD, HuRI, IntAct, SPIKE; PMID 16189514, 25416956, 31515488, 32296183, 17145710]; PCMT1 [HINT, IntAct; PMID 33961781, 25416956, 32296183]; RPIA [HPRD, HuRI, IntAct; PMID 16189514, 32296183]; TXN2 [HuRI, IntAct; PMID 25416956, 32296183]; VTA1 [HPRD, SPIKE; PMID 16189514, 17145710]

Intercellular roles and location: intracellular